Pathway figure: Origin and functions of melanins in the central nervous system
Paper: Cellular and Molecular Aspects of the β-N-Methylamino-l-alanine (BMAA) Mode of Action within the Neurodegenerative Pathway: Facts and Controversy. Nicolas Delcourt, et al. Toxins (Basel). 2018 Jan;10(1):6. PMC5793093, F3

Caption: Origin and functions of melanins in the central nervous system. Melanin accumulates in catecholaminergic neurons and retinal pigmented epithelial cells from catecholamines (dopamine in substantia nigra and noradrenaline in locus ceruleus) and dopa derivates respectively. Intraneuronal neuromelanin could play a protective role during its synthesis by preventing the toxic accumulation of cytosolic catecholamines and derivatives. Those can trigger proteosomal (dopamine and o-quinones) and mitochondrial (o-quinones) dysfunctions, oxidative stress reactions (o-quinones) and α-synuclein oligomerization (o-quinones and 5–6 indolquinol). All those events can ultimately lead to the neuronal death and development of a neurodegenerative process. Melanin polymers limit the accumulation of catecholamines and derivates, therefore fighting neuronal death. In addition, by its ability to scavenge reactive metals, pesticides and other toxins to form stable adducts, this pigment also limits the extent of neurotoxic insults and provide neuroprotection to CNS areas expressing it.
